Organism: Homo sapiens
Source: miRTarBase
Content: experimentally tested microRNA to target interactions; genes are those of the organism named

Repressed targets with strong evidence (21):
- AKT1 (AKT serine/threonine kinase 1): Flow, qRT-PCR, Western blot; PMID 23754151
- AKT2 (AKT serine/threonine kinase 2): Luciferase reporter assay, qRT-PCR (site CCUCUGAAAAGGGAGGCUCCUAG, .AGACCCCUGGGCCCCAGCUCCUC); PMID 22552290
- BCL2 (BCL2 apoptosis regulator): Flow, qRT-PCR, Western blot; PMID 23754151
- BIRC5 (baculoviral IAP repeat containing 5): Luciferase reporter assay, Microarray, qRT-PCR, Western blot (site UGGAGACAGAGUCCCUGGCUCCUC, GGGGCACAUGCUGGCCGCUCCUC); PMID 21852381
- BMI1 (BMI1 proto-oncogene, polycomb ring finger): Luciferase reporter assay, Microarray, qRT-PCR, Western blot (site AGAAGCUAUUUAUUAUGAGCUUCUA); PMID 21852381
- CASP2 (caspase 2): Luciferase reporter assay, qRT-PCR, Western blot; PMID 23568547
- CCND1 (cyclin D1): Flow, qRT-PCR, Western blot; PMID 23754151
- CD274 (CD274 molecule): Luciferase reporter assay, qRT-PCR; PMID 24577056
- CD44 (CD44 molecule (IN blood group)): Luciferase reporter assay, qRT-PCR (site GGGUCGAUCUAACAUUCGAGGAA ); PMID 22552290
- CNTFR (ciliary neurotrophic factor receptor): Luciferase reporter assay, qRT-PCR, Western blot; PMID 23970374
- EYA3 (EYA transcriptional coactivator and phosphatase 3): Immunoblot, Immunoprecipitaion, Luciferase reporter assay, qRT-PCR, Western blot; PMID 22723308
- EZH2 (enhancer of zeste 2 polycomb repressive complex 2 subunit): Flow, qRT-PCR, Western blot; PMID 23754151
- IKBKG (inhibitor of nuclear factor kappa B kinase regulatory subunit gamma): Luciferase reporter assay; PMID 25623956
- KDM1A (lysine demethylase 1A): Luciferase reporter assay, qRT-PCR, Western blot; PMID 26833707
- MMP2 (matrix metallopeptidase 2): Flow, qRT-PCR, Western blot; PMID 23754151
- NNAT (neuronatin): Luciferase reporter assay (site cccagcuagauuguaagcuccug, cccagcuagauuguaacgucgug); Luciferase reporter assay, qRT-PCR, Western blot (site cccagcuagauuguaagcuccug); PMID 23328481, 26075749
- PARP1 (poly(ADP-ribose) polymerase 1): Flow, qRT-PCR, Western blot; PMID 23754151
- SMAD3 (SMAD family member 3): Luciferase reporter assay (site AACUUUUCAUGGAAAAGCUCCUG, AACUUUUCAUGGAAAACGAGGUG); PMID 26932538
- SSRP1 (structure specific recognition protein 1): Luciferase reporter assay, Western blotting, qRT-PCR (site UGAGGCCAGGCCUGUAGCUCCUA); PMID 35866896
- TMEM88 (transmembrane protein 88): Luciferase reporter assay, qRT-PCR; PMID 22573352
- ZEB2 (zinc finger E-box binding homeobox 2): Luciferase reporter assay, Microarray, qRT-PCR, Western blot (site GGCAGCGGGUCCUGGGAUGCUCCUG); PMID 21852381

Weak evidence from CLASH, PMID 23622248 (16):
SMG5 TOP2A MARCKSL1 RNF41 YKT6 MT-CO1 CIBAR1 KMT2C SMAP2 NRCAM VPS29 TUBB C14orf93 RANBP2 CPSF3 SEC14L1

Weak evidence from HITS-CLIP, PMID 19536157 (3):
- CMC4 (C-X9-C motif containing 4)
- SRD5A1 (steroid 5 alpha-reductase 1)
- PIANP (PILR alpha associated neural protein)

Weak evidence from HITS-CLIP, PMID 23313552 (2):
- CRTC3 (CREB regulated transcription coactivator 3)
- ZFP91 (ZFP91 zinc finger protein, atypical E3 ubiquitin ligase)

Weak evidence from HITS-CLIP, PMID 23824327 (2):
CRISPLD2, TEAD3

Weak evidence from HITS-CLIP, PMID 28735896 (3):
ZNF14, MYH15, NUDCD3

Weak evidence from PAR-CLIP, PMID 20371350 (4):
CCDC6, PRSS16, MORF4L1, FOXJ3

Weak evidence from PAR-CLIP, PMID 21572407 (3):
HNRNPC TMEM167A YIPF6

Weak evidence from PAR-CLIP, PMID 22012620 (3):
EDA2R, MSI2, UMPS

Weak evidence from PAR-CLIP, PMID 22100165 (9):
- ARK2C (arkadia (RNF111) C-terminal like ring finger ubiquitin ligase 2C)
- CCND3 (cyclin D3)
- CTIF (cap binding complex dependent translation initiation factor)
- DDTL (D-dopachrome tautomerase like)
- DRAXIN (dorsal inhibitory axon guidance protein)
- FAM168A (family with sequence similarity 168 member A)
- KLF7 (KLF transcription factor 7)
- KLHL11 (kelch like family member 11)
- PCYOX1 (prenylcysteine oxidase 1)

Weak evidence from PAR-CLIP, PMID 23446348 (5):
IER3, USP9X, ARHGAP42, PRDM2, NRF1

Weak evidence from PAR-CLIP, PMID 23592263 (11):
- G3BP1 (G3BP stress granule assembly factor 1)
- IQSEC2 (IQ motif and Sec7 domain ArfGEF 2)
- NKIRAS2 (NFKB inhibitor interacting Ras like 2)
- PAQR5 (progestin and adipoQ receptor family member 5)
- PRECSIT (p53 regulated carcinoma associated Stat3 activating long intergenic non-protein coding transcript)
- SLC7A5 (solute carrier family 7 member 5)
- SMYD1 (SET and MYND domain containing 1)
- THRA (thyroid hormone receptor alpha)
- TSC22D1 (TSC22 domain family member 1)
- TUBB2A (tubulin beta 2A class IIa)
- VPS37B (VPS37B subunit of ESCRT-I)

Weak evidence from PAR-CLIP, PMID 24398324 (2):
- SEMA4C (semaphorin 4C)
- TMED4 (transmembrane p24 trafficking protein 4)

Weak evidence from PAR-CLIP, PMID 26701625 (15):
AHDC1, ATG9A, CASTOR2, CDKN1A, CHERP, KCNH2, MAP2K3, NFIC, NOS1AP, PLEKHG5, PRRC2B, PTPRJ, R3HDM4, SRF, TUBB4A

Weak evidence from PAR-CLIP, PMID 27292025 (6):
- NOP53 (NOP53 ribosome biogenesis factor)
- KPNA4 (karyopherin subunit alpha 4)
- FKBP5 (FKBP prolyl isomerase 5)
- GTF3C4 (general transcription factor IIIC subunit 4)
- CXCL5 (C-X-C motif chemokine ligand 5)
- HMX3 (H6 family homeobox 3)

microRNA: hsa-miR-708-5p
